qscR regulon
Pseudomonas aeruginosa PAO1, Abasy Atlas

Regulator gene: PA1898, quorum-sensing control repressor

Targets (1):
- PA1300, ECF subfamily sigma-70 factor: strong evidence
